ppGpp biosynthesis (BRENDA pathway; reactions matched in BKMS-react)

1. guanosine 5'-triphosphate 3'-diphosphate + H2O = guanosine 3',5'-bis(diphosphate) + phosphate
   enzyme: exopolyphosphatase (EC 3.6.1.11) [Saccharomyces cerevisiae S288C PPN1, PPX1; Escherichia coli K-12 ppx, surE]; guanosine-5'-triphosphate,3'-diphosphate phosphatase (EC 3.6.1.40) [Escherichia coli K-12 gppA]
   note: natural substrates
   ids: KEGG R03409; MetaCyc PPPGPPHYDRO-RXN; BRENDA BR29528
2. guanosine 3',5'-bis(diphosphate) + H2O = GDP + diphosphate
   enzyme: GTP diphosphokinase (EC 2.7.6.5) [Escherichia coli K-12 relA, spoT; Arabidopsis thaliana CRSH, RSH1, RSH2, RSH3; Bacillus subtilis subsp. subtilis str. 168 relA, yjbM, ywaC]; guanosine-3',5'-bis(diphosphate) 3'-diphosphatase (EC 3.1.7.2) [Homo sapiens HDDC3; Mus musculus Hddc3; Escherichia coli K-12 spoT]; bis(5'-nucleosyl)-tetraphosphatase (symmetrical) (EC 3.6.1.41) [Escherichia coli K-12 apaH; Bacillus subtilis subsp. subtilis str. 168 yqeK]
   note: natural substrates
   ids: KEGG R00336; MetaCyc PPGPPSYN-RXN; SABIO-RK 78; BRENDA BR15976,BS165348
3. ATP + GTP = AMP + guanosine 3'-diphosphate 5'-triphosphate
   enzyme: nucleotide diphosphokinase (EC 2.7.6.4); GTP diphosphokinase (EC 2.7.6.5) [Escherichia coli K-12 relA, spoT; Arabidopsis thaliana CRSH, RSH1, RSH2, RSH3; Bacillus subtilis subsp. subtilis str. 168 relA, yjbM, ywaC]
   note: natural substrates
   ids: KEGG R00429; MetaCyc GTPPYPHOSKIN-RXN; SABIO-RK 236; BRENDA BR47857
4. ATP + GDP = AMP + guanosine 3'-diphosphate 5'-diphosphate
   enzyme: nucleotide diphosphokinase (EC 2.7.6.4); GTP diphosphokinase (EC 2.7.6.5) [Escherichia coli K-12 relA, spoT; Arabidopsis thaliana CRSH, RSH1, RSH2, RSH3; Bacillus subtilis subsp. subtilis str. 168 relA, yjbM, ywaC]
   note: natural substrates
   ids: MetaCyc GDPPYPHOSKIN-RXN; BRENDA BS358319
Gene names in square brackets are Swiss-Prot proteins with that EC number.